Regulated entity: STIM1
Type: protein
Organism: Homo sapiens
Identifier: Q13586
Protein name: Stromal interaction molecule 1

Curated causal relations that act on it:
1. FAM20C (Extracellular serine/threonine protein kinase FAM20C) up-regulates the activity of STIM1 by phosphorylation at Ser88 (GDVDVEEsDEFLRED).
  Evidence (PMID 30520731; Homo sapiens): Similarly, STIM1 is phosphorylated on S88 by FAM20C both in vitro and in vivo.
2. MAPK1 (Mitogen-activated protein kinase 1) up-regulates STIM1 by phosphorylation at Ser575 (LVEKLPDsPALAKKA).
  Evidence (PMID 22298426; Homo sapiens, myoblast): The netrin-2-mediated nfatc3 activation was coincident with robust interactions between cdo and stim1 in myoblasts and the erk-mediated stim1 phosphorylation at serine 575
3. PAK1 (Serine/threonine-protein kinase PAK 1) up-regulates the activity of STIM1 by phosphorylation.
  Evidence (PMID 29780159; Homo sapiens): Taken together, our data demonstrate that PAK1 interacts with STIM1 and phosphorylates specific STIM1 cytosolic domains.
4. CDK1 (Cyclin-dependent kinase 1) down-regulates STIM1 by phosphorylation at Ser668 (IGEETDSsPGRKKFP).
  Evidence (PMID 19881501; Homo sapiens): Stim1 is phosphorylated during mitosis. Removal of ten mpm-2 recognition sites by truncation at amino acid 482 abolished mpm-2 recognition of mitotic stim1, and significantly rescued stim1 rearrangement and soce response in mitosis. We identified ser 486 and ser 668 as mitosis-specific phosphorylation sites, and stim1 containing mutations of these sites to alanine also significantly rescued mitotic soce.
5. PRKAA1 (5'-AMP-activated protein kinase catalytic subunit alpha-1) down-regulates the activity of STIM1 by phosphorylation at Ser257 (GLHRAEQsLHDLQER).
  Evidence (PMID 31381180; Mus musculus, fibroblast): STIM1 is a novel exercise‐regulated AMPK substrate. Phosphorylation of STIM1 by AMPK suppresses SOCE
6. PRKAB1 (5'-AMP-activated protein kinase subunit beta-1) down-regulates the activity of STIM1 by phosphorylation at Ser257 (GLHRAEQsLHDLQER).
  Evidence (PMID 31381180; Mus musculus, fibroblast): STIM1 is a novel exercise‐regulated AMPK substrate. Phosphorylation of STIM1 by AMPK suppresses SOCE
7. PRKAG2 (5'-AMP-activated protein kinase subunit gamma-2) down-regulates the activity of STIM1 by phosphorylation at Ser257 (GLHRAEQsLHDLQER).
  Evidence (PMID 31381180; Mus musculus, fibroblast): STIM1 is a novel exercise‐regulated AMPK substrate. Phosphorylation of STIM1 by AMPK suppresses SOCE